Curated chemical-gene interactions, Comparative Toxicogenomics Database
Organism: organism not stated

The compound results in decreased activity of protein:
- NAMPT (PMID 25505128)

Compound: GNE-617 (MeSH C000591022)
